MNXR103600: RE2051

Reaction: 2-(5Z,8Z,11Z,14Z-eicosatetraenoyl)-glycerol + phosphate = 2-(5Z,8Z,11Z,14Z-eicosatetraenoyl)-sn-glycero-3-phosphate + H2O
Mass and charge balanced.
EC numbers: 3.1.3

The same reaction in each source database:
- BiGG RE2051C (RE2051): Phosphate + 2-Arachidonoylglycerol = H2O H2O + 1-lyso-2-arachidonoyl-phosphatidate
- BiGG RE2051G (RE2051): Phosphate + 2-Arachidonoylglycerol = H2O H2O + 1-lyso-2-arachidonoyl-phosphatidate
- BiGG RE2051R (RE2051): Phosphate + 2-Arachidonoylglycerol = H2O H2O + 1-lyso-2-arachidonoyl-phosphatidate
- MetaCyc RXN-20529: 2-arachidonoyl-sn-glycerol 3-phosphate + H2O => 2-arachidonoylglycerol + phosphate
- VMH RE2051C: Water + 1-lyso-2-arachidonoyl-phosphatidate => hydrogenphosphate + 2-Arachidonoylglycerol
- VMH RE2051G: Water + 1-lyso-2-arachidonoyl-phosphatidate => hydrogenphosphate + 2-Arachidonoylglycerol
- VMH RE2051R: Water + 1-lyso-2-arachidonoyl-phosphatidate => hydrogenphosphate + 2-Arachidonoylglycerol
